Organism: Homo sapiens

Complexes listed under this subunit:
- [this subunit] x2 [PDB; PDB:4h87]

Subunit: SLC4A1AP